MNXR171858: reaction in the MetaNetX namespace

Reaction: stemphyloxin II = stemphyloxin I
Mass and charge balanced.

The same reaction in each source database:
- Rhea 62716: stemphyloxin I = stemphyloxin II
